Curated chemical-gene interactions, Comparative Toxicogenomics Database (part 1 of 2)
Organism: Homo sapiens

The compound results in decreased expression of mRNA:
- AADACP1, AASS, ABCB4, ACAA2, ACAT2, ACSL3, ATXN7L3B, BLACAT1, CAVIN3, CD82, CMC4, CTC-338M12.4, DDX17, DYNLT2B, ZBED11, FZD3, GATD1, GLIDR, ITGB2-AS1, ITPRID2, KLRK1-AS1, LIF, LINC01116, LINC01503, LINC02984, LIPA, LIPG, LRP8, LRRN4, LSS, LTBP2, MAMDC2, MAML2, MARCKS, MDM2, MED18, MELTF, MIR181A2HG, MLPH, MMAB, MMRN2, MN1, MR1, MRC2, MSL3, MSMO1, NAT14, NEBL, NEO1, NEURL1B, NHLRC3, NMU, NSDHL, NT5E, NTNG1, NUDCD2, OASL, OGFRL1, OIP5-AS1, OPTN, ORAI2, ORAI3, OSBPL5, PANK1, PANK3, PAQR8, PARVB, PBLD, PCLO, PCSK9, PDK3, PGLS, PIDD1, PIK3R3, PLD1, PLEKHH2, PLPP4, PLSCR4, PLXNA1, PLXNA2, PMEPA1, PNISR, PNPLA3, POFUT4, PPL, PPP1R3C, PPP1R3E, PRSS12, PRSS23, PTPRS, PXDN, QPRT, RBM12, RBM17, RBM3, RBM39, RBM4, RET, RHOJ, RIPK4, RNF144B, ROR1, RPRD1A, S100A2, SAMD5, SC5D, SCNN1A, SDC1, SDC3, SDC4, SEMA3F, SERTAD4, SHISA2, SKAP2, SLC16A5, SLC26A2, SLC2A6, SLC33A2, SLC44A1, SLC4A11, SLC66A3, SLC67A1, SMAD2, SOBP, SORBS1, SOX9, SPATS2, SPRY4-IT1, SPTBN1, SQLE, SRD5A3, SREBF1, SSTR5-AS1, SSU72, STAG3L4, STAMBP, STARD4, STAU2, STK39, SULF2, SYNCRIP, SYNE2, SYTL1, SYTL2, TACSTD2, TAF9B, TBC1D8, TCEA2, TCFL5, TFAP2A (PMID 23487506)
- TFPI, THBS1, THBS2, THSD4, TINAGL1, TK2, TLCD1, TLCD2, TM7SF2, TMEM129, TMEM200B, TMEM64, TMEM8B, TMEM97, TMT1A, TMTC4, TMX4, TRIB2, TRIOBP, TSPAN1, TSPAN12, TSPAN31, TUG1, TXNRD3, UBE2I, UBE3B, UGGT2, VMP1, WDR72, WWC3, XDH, XIAP, ZBED2, ZBED5-AS1, ZCCHC24, ZG16B, ZNF362, ZNF580, ZNF599 (PMID 23487506)
- ALCAM, AMIGO2, AMTN, BMPR2, CARD11, CDH13, CDH6, CDKN1A, CEACAM1, CFHR1, CLMP, CTSS, CXCL10, CXCL8, CYP24A1, CYP2J2, DCLRE1C, DRAM1, DUOX2, DUSP1, FAS, FYB1, GBP2, GDF15, GPX8, GSDMB, GSDMC, HBEGF, HCP5, ICAM1, IFI27, IFI44L, IFI6, IFIT1, IFIT2, IL1A, IL6, IL7, IRF1, IRF7, LCN2, NECTIN3, NIBAN1, PCDH1, PLAU, PTGS1, PTGS2, RB1, RSAD2, SOCS3, SP100, SPARC, SQSTM1, STAT3, STAT6, TGFB1, TGFBI, TLR3, TNFAIP3, TP53, TRIM22, XAF1, XRCC4, ZFP36L2 (PMID 22108045)
- AGRN, CHGB, DNAH17, FGFBP1, H1-3, H1-5, H2AC11, H3C1, ID1, IFNK, INSIG1, ITGB6, MX2, RABGGTB, RPL13A, RPL7A, SERPINB3, SESN1, SULT1B1, VCAN (PMID 23876855)
- ARPC1B, ATF2, BAG2, CCND2, CXCL14, EEF2K, EGFR, MAP3K20, PAK6, PIK3R2, SHC1, STAT1, TFDP1, TGFBR2, TNFRSF21, TP53AIP1, TP53I3, TSPAN4 (PMID 20886546)
- AQP3, CCDC88C, CLCA4, DHRS11, GPR141, MYB, NAA80, P2RY2, PIGR, PPP1R12B, RAPGEFL1, RFXAP, SLC2A1, SLC2A5, ZMYM3 (PMID 38630284)
- AKAP5, CCL2, CLK3, COL1A1, GATA6, GJA1, HTRA1, IGFBP5, ITGB3, MMP2, MYCL, MYLK, NUP88, PRKCA (PMID 16507463)
- CCNE2, DDB2, E2F1, E2F2, E2F7, E2F8, NFKB1, PIK3R1 (PMID 19945496)
- DHCR7, FDFT1, FDPS, HMGCR, HMGCS1 (PMID 24625837)
- C1QTNF6, SACK1A, NEFL, ZSCAN12 (PMID 18448484)
- EREG, G0S2, KRT7, THEM4 (PMID 19716837)
- CFLAR, CRYAB, MT1X (PMID 25177542)
- BRINP1, PIEZO1 (PMID 20375083)
- DDB1, XPC (PMID 19382146)
- CYP1A1 (PMID 28189647)
- PTEN (PMID 28823542)

The compound results in increased expression of mRNA:
- ABHD12, ABHD2, ABHD5, ARHGAP27, CDK16, CLMP, CREBRF, DNAAF3-AS1, DNAI4, FBXL3, HDAC9, JADE2, KRT10-AS1, LETM2, LIN37, LMBRD2, LONRF3, LRRC41, LSM14B, LSR, LY96, MAP1LC3B, MAP1S, MAP2, MAPK1, MBD5, MEF2C, MERTK, METRNL, MIA3, MIF, MIR31HG, MLLT10, MMAA, MMP1, MON1A, MRPS30, MSX1, MTHFD2L, MTHFSD, MTMR1, MTRF1, MXI1, MYL9, MYOM2, NAGS, NAPA, NAV2, NBPF1, NCF2, NCOA1, NCOA3, NDRG1, NECAP1, NEDD4, NMRAL2P, NOC2L, NOL4L, NOL6, NOL9, NR3C2, PAWR, PCBD1, PCDH7, PCGF3, PHTF2, PLEKHA3, PLIN2, POLR3C, POLR3E, PPFIBP1, PPIF, PPP1R11, PPP1R15A, PSG1, PSG2, PSG4, PSG6, PSG7, PTGS1, QKI, RAB1B, RAB29, RAB40B, RAB7A, RABL3, RB1CC1, RBBP4, RBM19, RCAN1, RELN, RFC3, RGS4, RGS5, RHBDD1, RHBDD2, RIOK3, RND3, RNF114, RNF126, RNF38, RRAGB, S100P, SCG5, SDR42E1, SEC23B, SERPINI1, SESN2, SLC1A3, SLC22A15, SLC25A38, SLC31A2, SLC3A2, SLC7A11, SLCO4A1, SMCR8, SMU1, SNAP29, SNX4, SORD, SPARC, SPATA2, SPTAN1, SQSTM1, SRGN, SRPK2, ST13, STC2, STEAP1, STEAP1B, STRN, STX3, TAF1A, TAF4B, TAGLN, TBC1D12, TFRC, THBD, TIMP4, TKT, TLR3, TMED2, TMEM138, TMEM158, TMEM161B-DT, TMEM165, TMEM38B, TPP1, TRIM16, TRMT10A (PMID 23487506)
- TSEN2, TSPYL2, TTC17, TTLL7, TUBB2A, UBE2G1, UBE3D, UBIAD1, UBXN8, UGDH, USP30, VCPIP1, VPS37A, VRK3, WDR48, YKT6, YPEL5, ZCCHC7, ZFAND2A, ZFYVE1, ZNF204P, ZNF232-AS1, ZNF304, ZNF322, ZNF37BP, ZNF404, ZNF41, ZNF420, ZNF473, ZNF581, ZNF804A, ZSCAN16, ZYX (PMID 23487506)
- AIFM2, AREG, BIRC2, BIRC3, BNIP3L, CDK7, CDKN1A, CFLAR, CLU, CREB1, CREB3, CRYAB, CSF2, CXCL8, DIAPH2, DUSP10, EHF, ETS2, FAS, GADD45A, GPX2, GSR, GSTM3, HBEGF, HSPB1, IL1A, IL1RN, IL36G, MAFF, MAFK, MAP2K1, MYL6, NFATC3, NFKBIA, NMT1, PIM1, PLAGL1, PRKCA, SOD1, TGFA, TNF, TRADD, TSPAN7, WASL (PMID 20886546)
- ADGRL1, BCL11B, BMP3, BMP7, BMP8A, BNIP3, CD302, CTNND2, CXCR4, CYP4F11, DAPL1, DNASE1L3, EMP1, ERCC2, FGF2, FGF7P6, FGFR1, GPC3, GSTA1, GSTA4, GSTZ1, HSPB8, IGFBP5, IGSF9, MT1X, NAP1L2, NELL2, NTS, OXSR1, PDGFRA, PIK3CB, S100A8, SPRR3, TMPRSS11A, TNC (PMID 22108045)
- BID, CCND1, DUSP1, EGFR, GCLC, GCLM, IL1B, MGST1, MYC, PIK3CD, SERPINB5, SERPINE1, SKP1, SKP2, SMAD3, TGFB2, TLR4, ZCCHC2 (PMID 19945496)
- AKR1B10, ASNS, CLTRN, CYP1A1, GCM1, GFPT2, HSPA6, ID2, IFI6, LAMA4, MUC12, NID1, SERPINA3, SERPINB2, SYNE1 (PMID 23876855)
- ADM, AKR1C3, AQP9, ATF3, CHAC1, CITED2, FADS3, FTL, JMY (PMID 38630284)
- HDAC1, HDAC3, HDAC4, HDAC5, HDAC7 (PMID 23891734)
- ACKR4, DCLRE1C (PMID 25177542)
- BCL2, MMP9 (PMID 22015448)
- CYP3A4, NR1I2 (PMID 19084030)
- GPX1, TXNRD1 (PMID 19095002)
- HMOX1, NQO1 (PMID 18417180)
- GSTO1 (PMID 18524450)
- IL1R2 (PMID 16507463)
- IL6 (PMID 28823542)
- PARP1 (PMID 21925530)
- PTGS2 (PMID 18588940)
- WNT5A (PMID 19061910)

The compound results in increased expression of protein:
- ACOT13, ACTN2, AFAP1L1, AGTPBP1, AKAP8L, AKR1C1, AKR1C2, AMIGO2, ANKRD39, ANO8, ARHGAP21, ARL2BP, ARSB, AS3MT, ASNS, ATP2A1, BAP1, BICD1, BPGM, C9orf40, CALHM5, CARMIL2, CASQ1, CCN2, CDK6, CDKN1A, CDT1, CES2, CNN1, CRIP2, CRYAB, DAB2, DCHS1, DCLK2, DDHD1, DHRS7, DNAJB4, ECM1, EIF4EBP1, EML2, EPB41L2, EPB41L3, EPB41L5, ETNK1, FBXW8, FERMT2, FGF2, FGFR1OP2, FHL2, FHL3, FRS2, GBP1, GCLM, GEMIN8, GLIPR2, GPC1, GRAMD2B, GTF2H4, HCFC2, HEATR5A, HEMK2, HLA-B, HMOX1, HPSE, HSPA1A, IFIT2, IFRD1, IGF1R, IGFBP3, IREB2, IRS1, IRS2, ITFG2, ITGB3, ITM2B, JPH2, KIF1B, KIRREL3, KLHL21, LHFPL2, LIMCH1, LMCD1, LMOD1, LPAR1, LPXN, MAMDC2, MAP1A, MAP3K7CL, MAP9, MGAT5B, MSRB3, MUS81, MYH2, MYH3, MYH6, MYH8, MYL11, NAV3, NCOA4, NCOA7, NEDD4L, NLRP1, NOCT, NQO1, NQO2, NRG1, PALLD, PARP9, PEX16, PIGR, PKP4, PLCB1, PPME1, PPP1R12B, PPP1R3D, PRKAA2, PRPF18, PRPH, PRSS1, PSIP1, PSMB8, PUDP, RBP1, REPIN1, RFLNB, RFT1, RIOK3, RND3, RNF141, RUSC2, RWDD2B, SCCPDH, SEC16B, SELENOH, SESN2, SH3BGRL2, SHROOM3, SIN3B, SLC1A4, SLC25A29, SLC38A1, SLC38A2, SLC39A1, SLC3A2, SLFN12L, SMAD4, SNAPC1, SNF8, SNX30, SORBS2 (PMID 24625837)
- SQSTM1, SRXN1, SSH3, STC2, STXBP2, TAP1, TBKBP1, TENM3, TENT4B, TGFB1I1, TMCC1, TMEM200A, TMEM242, TMEM63B, TNFRSF10B, TNIP1, TNS1, TOGARAM1, TOP3A, TP53I3, TRDN, TRIM22, TUFT1, UBA7, VAT1L, VLDLR, WIPF2, YRDC, ZNF384, ZNF516 (PMID 24625837)
- AKT1, CXCL8, IL10, IL13, IL15, IL1A, IL1B, IL2, IL4, IL6, LTA, MAPK1, MIF, TNF (PMID 20045430)
- ATF3, DDIT3 (PMID 38630284)
- EGFR, PTGS2 (PMID 17093206)
- SOD1, SOD2 (PMID 18588940)
- HDAC1 (PMID 23891734)
- NFE2L2 (PMID 18417180)
- PARP1 (PMID 21925530)
- TP53 (PMID 19382146)

The compound results in decreased expression of protein:
- ACTR5, ADAM15, ADI1, ATF7IP, ATN1, AURKB, BCAP29, BCL7C, CAMKMT, CCBE1, CEP120, CEP128, CHEK1, COL6A2, COL7A1, COQ8B, CTDSP1, CYP51A1, DCBLD2, DHCR24, DMRT2, DOCK9, ELK3, ESPL1, FADS1, FADS2, TSLIG3C, FBLN1, FBXL6, FDFT1, GAS6, GLUL, GMEB1, GTPBP2, HDDC2, HMGA2, HMGCR, HSPA2, IDI1, IFNGR1, JADE2, KIAA1614, KIF20B, KRT6B, LDLR, LRRC42, LRRC8D, MAP3K6, MAP4, MASTL, MAZ, MCM10, MEGF6, MRM3, MRPL54, MSMO1, MTERF3, N4BP2, NAF1, NCAPG2, NDUFA6, NOL3, NR2F1, NT5C, OAS2, PCMTD2, PCOLCE, PDP2, PKN3, PLAT, PM20D2, RAD51, RCC1L, RECQL4, RGPD1, SECISBP2, SELENOM, SGO1, SMIM7, SPPL2A, SQLE, STK25, SURF2, TAP2, TEX30, TIMP1, TRIT1, UBR3, UBR7, UBTD2, ZNF853, ZWINT (PMID 24625837)
- IL23A (PMID 20045430)
- PTEN (PMID 28823542)
- SOD2 (PMID 18588940)
- XPC (PMID 19382146)

The compound affects the expression of mRNA:
- CXCL10, CXCL11, CXCL8, DUSP1, FOS, GPC3, GPX8, IFIT2, IL6, IRF1, JUN, PDCD1LG2, PTGS1, PTGS2, S100A8, STAT1, STAT2, TRIM21, XAF1 (PMID 25177542)
- ACTN1, ARPC5, CCNG2, CDH1, JAG1, NTNG1, PDCD4, RHOA, SLIT2, STRN3, TGFBR1, WNT5A (PMID 20886546)

The compound results in increased methylation of promoter:
- C1QTNF6, CYP24A1, EREG, SACK1A, G0S2, GNA14, KRT7, NR0B1, THEM4 (PMID 19716837)
- PIEZO1 (PMID 20375083)

The compound results in increased phosphorylation of protein:
- ERBB2, MAPK1 (PMID 17093206)
- MLKL (PMID 38630284)
- NOS3 (PMID 17619801)
- RELA (PMID 28823542)
- SRC (PMID 18588940)

The compound affects the localization of protein:
- CXCR1, CXCR2 (PMID 22015448)
- AHR (PMID 28189647)
- JUN (PMID 17093206)
- RELA (PMID 20045430)

The compound results in increased activity of protein:
- MAPK1, MAPK3, RELA (PMID 20045430)
- CASP3 (PMID 19167414)
- STAT3 (PMID 22015448)

The compound results in increased secretion of protein:
- IL6, TNF (PMID 24140498)
- CXCL8 (PMID 22015448)

The compound affects the activity of protein:
- CAT (PMID 23353816)
- STAT3 (PMID 20045430)

The compound results in increased expression of:
- IL1B, IL6 (PMID 22015448)

The compound results in decreased activity of protein:
- PARP1 (PMID 19699219)
- PTPN1 (PMID 22771847)

The compound results in increased cleavage of protein:
- CASP3 (PMID 38630284)

The compound results in decreased stability of protein:
- CYP1A1 (PMID 28189647)

The compound results in decreased acetylation of protein:
- H4C14 (PMID 19732783)

The compound binds to protein:
- PTPN1 (PMID 22771847)

The compound affects the expression of protein:
- TPM1 (PMID 24625837)

Interactions in context:
- ABCC1 protein results in decreased susceptibility to the compound (PMID 29752257)
- ABCC1 protein results in increased transport of the compound analog (PMID 29752257)
- [Buthionine Sulfoximine results in decreased abundance of Glutathione] inhibits the reaction [ABCC1 results in decreased susceptibility to the compound analog] (PMID 21918036)
- the compound analog inhibits the reaction [ABCC1 protein results in increased transport of arsenite analog] (PMID 29752257)
- ABCC4 gene SNP affects the export of the compound metabolite (PMID 27659809)
- ABCC4 protein results in increased export of the compound metabolite (PMID 27659809)
- [the compound affects the acetylation of H3-4 protein] which affects the methylation of ALDH7A1 promoter (PMID 18448484)
- [the compound affects the acetylation of H3-4 protein] which affects the methylation of AMOT promoter (PMID 18448484)
- [AS3MT gene SNP affects the susceptibility to Arsenic] which affects the abundance of the compound (PMID 29859237)
- [AS3MT protein results in increased methylation of arsenite] which results in increased chemical synthesis of the compound (PMID 25194983)
- AS3MT protein results in increased methylation of the compound (PMID 25194983, 25997655)
- [AS3MT protein results in increased methylation of the compound] which results in increased chemical synthesis of dimethylarsinous acid (PMID 25194983)
- Unithiol inhibits the reaction [[AS3MT protein results in increased methylation of arsenite] which results in increased chemical synthesis of the compound] (PMID 25194983)
- Unithiol inhibits the reaction [AS3MT protein results in increased methylation of the compound] (PMID 25194983)
- Unithiol inhibits the reaction [[AS3MT protein results in increased methylation of the compound] which results in increased chemical synthesis of dimethylarsinous acid] (PMID 25194983)
- CXCL8 protein affects the reaction [the compound results in increased expression of BCL2 mRNA] (PMID 22015448)
- [the compound affects the acetylation of H3-4 protein] which affects the methylation of BRD1 promoter (PMID 18448484)
- [the compound affects the acetylation of H3-4 protein] which affects the methylation of BRINP1 promoter (PMID 18448484)
- [the compound affects the acetylation of H3-4 protein] which affects the methylation of C1QTNF6 promoter (PMID 18448484)
- Acetylcysteine inhibits the reaction [[the compound co-treated with dimethylarsinous acid co-treated with Arsenic Trioxide] results in increased cleavage of CASP3 protein] (PMID 29774349)
- benzyloxycarbonyl-valyl-alanyl-aspartic acid analog inhibits the reaction [[the compound co-treated with dimethylarsinous acid co-treated with Arsenic Trioxide] results in increased cleavage of CASP3 protein] (PMID 29774349)
- [the compound co-treated with dimethylarsinous acid co-treated with Arsenic Trioxide] results in increased activity of and results in increased cleavage of CASP3 protein (PMID 29774349)
- CAT protein inhibits the reaction [the compound results in increased expression of PTGS2 mRNA] (PMID 18588940)
- CXCL8 protein affects the reaction [the compound results in increased expression of CCND1 mRNA] (PMID 22015448)
- [the compound affects the acetylation of H3-4 protein] which affects the methylation of CH25H promoter (PMID 18448484)
- [the compound affects the acetylation of H3-4 protein] which affects the methylation of CPA2 promoter (PMID 18448484)
- the compound promotes the reaction [KEAP1 protein binds to CUL3 protein] (PMID 18417180)
- CXCL8 protein affects the reaction [the compound results in increased expression of MMP9 mRNA] (PMID 22015448)
- the compound inhibits the reaction [Tetrachlorodibenzodioxin results in increased expression of and results in increased activity of CYP1A1 protein] (PMID 28189647)
- the compound inhibits the reaction [Tetrachlorodibenzodioxin results in increased expression of CYP1A1 mRNA] (PMID 28189647)
- the compound results in decreased expression of and results in decreased activity of CYP1A1 protein (PMID 28189647)
- [the compound affects the acetylation of H3-4 protein] which affects the methylation of DNAAF11 promoter (PMID 18448484)
- EGFR protein affects the reaction [the compound results in increased expression of PTGS2 protein] (PMID 17093206)
- [the compound affects the acetylation of H3-4 protein] which affects the methylation of ERBB4 promoter (PMID 18448484)
- [the compound affects the acetylation of H3-4 protein] which affects the methylation of EYA4 promoter (PMID 18448484)
- [the compound affects the acetylation of H3-4 protein] which affects the methylation of FAM83A promoter (PMID 18448484)
- [the compound affects the acetylation of H3-4 protein] which affects the methylation of FGF5 promoter (PMID 18448484)
- [the compound affects the acetylation of H3-4 protein] which affects the methylation of G0S2 promoter (PMID 18448484)
- [the compound affects the acetylation of H3-4 protein] which affects the methylation of GDF15 promoter (PMID 18448484)
- [the compound affects the acetylation of H3-4 protein] which affects the methylation of GGA3 promoter (PMID 18448484)
- [the compound affects the acetylation of H3-4 protein] which affects the methylation of GSTM4 promoter (PMID 18448484)

Compound: monomethylarsonous acid (MeSH C406082)
